ADP-L-glycero-beta-D-manno-heptose biosynthesis in Hyphomonas neptunium (strain ATCC 15444)

Class: Nucleotide-sugar biosynthesis

Sub-pathway: ADP-L-glycero-beta-D-manno-heptose from D-glycero-beta-D-manno-heptose 7-phosphate
Step 1 of 4: Bifunctional protein HldE, gene hldE (HNE_1799), UniProt Q0C190, EC 2.7.1.167, 2.7.7.70
  D-glycero-beta-D-manno-heptose 7-phosphate + ATP = D-glycero-beta-D-manno-heptose 1,7-bisphosphate + ADP + H(+) [RHEA:27473]
  D-glycero-beta-D-manno-heptose 1-phosphate + ATP + H(+) = ADP-D-glycero-beta-D-manno-heptose + diphosphate [RHEA:27465]
  Evidence for the pathway: by sequence model
Step 3 of 4: Bifunctional protein HldE, gene hldE (HNE_1799), UniProt Q0C190, EC 2.7.1.167, 2.7.7.70
  D-glycero-beta-D-manno-heptose 7-phosphate + ATP = D-glycero-beta-D-manno-heptose 1,7-bisphosphate + ADP + H(+) [RHEA:27473]
  D-glycero-beta-D-manno-heptose 1-phosphate + ATP + H(+) = ADP-D-glycero-beta-D-manno-heptose + diphosphate [RHEA:27465]
  Evidence for the pathway: by sequence model
